Flurprimidol
KEGG compound C18465

Properties
- Formula: C15H15F3N2O2
- Exact mass: 312.1086
- Mol weight: 312.287

Classification
- Pesticides > Pesticides > Plant growth regulators > Growth inhibitors / retardants

Cross-references
- CAS: 56425-91-3
- PubChem: 124489139
- ChEBI: 81765
